estradiol-17beta:NAD+ 17-oxidoreductase
KEGG reaction R02352

Equation
Estradiol-17beta + NAD+ <=> Estrone + NADH + H+

Compounds
- NAD+ (C00003, C21H28N7O14P2)
- NADH (C00004, C21H29N7O14P2)
- H+ (C00080, H)
- Estrone (C00468, C18H22O2)
- Estradiol-17beta (C00951, C18H24O2)

Substrate-product pairs
- NAD+ / NADH (RC00001)
- Estrone / Estradiol-17beta (RC00127)

Pathways
- Steroid hormone biosynthesis (map00140)
- Metabolic pathways (map01100)

Enzymes
- 3(or 17)beta-hydroxysteroid dehydrogenase (EC 1.1.1.51)
- 17beta-estradiol 17-dehydrogenase (EC 1.1.1.62)

Orthologs
- 17beta-estradiol 17-dehydrogenase (HSD17B1, K00044): human HSD17B1
- aldo-keto reductase family 1 member C3 (AKR1C3, K04119): human AKR1C8, AKR1C3
- 17beta-estradiol 17-dehydrogenase / very-long-chain 3-oxoacyl-CoA reductase (HSD17B12, KAR, K10251): human HSD17B12; budding yeast IFA38; Arabidopsis KCR2, KCR1
- 17beta-estradiol 17-dehydrogenase / 3alpha(17beta)-hydroxysteroid dehydrogenase (NAD+) (HSD17B2, K13368): human HSD17B2
- 17beta-estradiol 17-dehydrogenase / all-trans-retinol dehydrogenase (NAD+) / 3alpha(17beta)-hydroxysteroid dehydrogenase (NAD+) (HSD17B6, K13369): human HSD17B6
- 17beta-estradiol 17-dehydrogenase / 3alpha(17beta)-hydroxysteroid dehydrogenase (NAD+) / 3-oxoacyl-[acyl-carrier protein] reductase alpha subunit (HSD17B8, K13370): human HSD17B8
- 17beta-estradiol 17-dehydrogenase / 3beta-hydroxysteroid 3-dehydrogenase (HSD17B7, K13373): human HSD17B7

Comment
- NADP+ (see R02353)

Cross-references
- RHEA: 24615
